Pathway figure: Schematic view of methotrexate's (MTX) effects
Paper: Old Doubts From a New Perspective: Oral Versus Subcutaneous Methotrexate. Laura Kiss, et al. Int J Dermatol. 2025 Jun 01;64(9). PMC12332232, F1
Possible Homo sapiens genes, matched automatically to the figure's text: JAK2, DHFR, RFC1, ATIC

Caption: Schematic view of methotrexate's (MTX) effects. MTX is taken up into the cell by reduced folate carrier 1 (RFC1), then it inhibits dihydrofolate reductase (DHFR), which catalyzes the conversion of dihydrofolate (DHF) into tetrahydrofolate (THF), a key component of nucleotide synthesis. MTX also inhibits the enzyme AICAR transformylase (ATIC), which results in adenosine accumulation and downregulation of immune cells. A new emerging effect is the inhibition of the JAK/STAT pathway via inhibiting Janus kinase 1 (JAK1), Janus kinase 2 (JAK2), and Tyrosine kinase 2 (Tyk2). AICAR, 5‐aminoimidazole‐4‐carboxamide‐1‐β‐D‐ribofuranoside; FAICAR, 5‐formamidoimidazole‐4‐carboxamide ribotide
